CXXC4-AS1 (Homo sapiens): relations recorded in Comparative Toxicogenomics Database

CXXC4-AS1 is affected by aflatoxin B1 [PMID 30157460].